Carbohydrate Metabolism in Geobacter metallireducens GS-15
Subsystem of iAF987, a genome-scale metabolic model of Geobacter metallireducens GS-15. It holds 2 reactions and 5 genes.

- ADPglucose → ADP + Glycogen + H+ in the cytosol. Glycogen synthase (ADPGlc) (EC 2.4.1.21), encoded by glgA-2 or glgA-1.
- Glycogen + Phosphate → D-Glucose 1-phosphate in the cytosol. Glycogen phosphorylase, encoded by glgP or Gmet_3159 or Gmet_2767.